Nedocromil Drug Metabolism Action Pathway (PW144828)

Organism: Homo sapiens
Category: Drug Action

Compounds and other labels in the diagram
Nedocromil